# Loss of saposin stimulation
KEGG network element N00643, Homo sapiens
Type: Variant

[Definition]
PSAP* // (GBA,GALC)

[Steps]
(1) PSAP* has lost its interaction with (GBA,GALC) (GBA1, GBA2, GALC).

[Variants]
* 5660v1 (PSAP*)  SAP deficiency

[Genes]
* PSAP; prosaposin (GeneID 5660)
* GBA; glucosylceramidase beta (GeneID 2629)
* GBA2; glucosylceramidase beta 2 (GeneID 57704)
* GALC; galactosylceramidase (GeneID 2581)

[Network maps]
* Sphingolipid degradation (nt06014)

[Diseases]
* Sphingolipidosis (H00423)
* Gaucher disease (H00126)
* Krabbe disease (H00135)

[References]
* Hulkova H et al. A novel mutation in the coding region of the prosaposin gene leads to a complete deficiency of prosaposin and saposins, and is associated with a complex sphingolipidosis dominated by lactosylceramide accumulation. Hum Mol Genet 10:927-40 (2001) doi:10.1093/hmg/10.9.927
